PRUNE1 (Homo sapiens): relations recorded in Comparative Toxicogenomics Database

PRUNE1 is affected by (-)-epigallocatechin 3-gallate [PMID 22079256]; 2-methylcholine [PMID 21179406]; Aflatoxin B2 alpha [PMID 30157460]; N(alpha)-methyl-L-tryptophan [PMID 31054353]; Selenium [PMID 19244175]; Vitamin E [PMID 19244175]; aflatoxin B1 [PMID 27153756, 30157460]; all-trans-retinoic acid [PMID 33167477]; benzene-1,2,4-triol [PMID 17572062]; benzo[a]pyrene diol epoxide I [PMID 19150397]; butanal [PMID 26079696]; cisplatin [PMID 27392435]; cyclosporin A [PMID 20106945, 25562108]; doxorubicin [PMID 29803840]; ivermectin [PMID 32959892]; lead(0) [PMID 19921347]; leflunomide [PMID 28988120]; pentanal [PMID 26079696]; phenobarbital [PMID 35881160]; potassium chromate [PMID 22079256]; quercetin [PMID 21632981]; rifampicin [PMID 24552687]; tert-butyl hydroperoxide [PMID 15336504]; urethane [PMID 28818685]; valproic acid [PMID 29154799].